Reaction: Undecaprenyl-diphospho N-acetylglucosamine-N-acetylmannosaminuronate-N-acetamido-4,6-dideoxy-D-galactose + (enterobacterial common antigen)x3 undecaprenyl-diphosphate + 2 H(+) = (enterobacterial common antigen)x4 undecaprenyl-diphosphate + undecaprenyl diphosphate
Mass and charge balanced.
Compounds:
- Undecaprenyl-diphospho N-acetylglucosamine-N-acetylmannosaminuronate-N-acetamido-4,6-dideoxy-D-galactose (MNXM1104103; biggM:unagamuf), C79H126N3O22P2, charge -3, SMILES CC(=O)NC1C(C)OC(OC2C(C(=O)[O-])OC(OC3C(CO)OC(OP(=O)([O-])OP(=O)([O-])OCC=C(C)CCC=C(C)CCC=C(C)CCC=C(C)CCC=C(C)CCC=C(C)CCC=C(C)CCC=C(C)CCC=C(C)CCC=C(C)CCC=C(C)C)C(NC(C)=O)C3O)C(NC(C)=O)C2O)C(O)C1O
- (enterobacterial common antigen)x3 undecaprenyl-diphosphate (MNXM1137718; biggM:eca3und), C127H198N9O52P2, charge -5, SMILES CC(=O)NC1C(C)OC(OC2C(C(=O)[O-])OC(OC3C(CO)OC(OC4C(O)C(OC5C(C(=O)[O-])OC(OC6C(CO)OC(OC7C(O)C(OC8C(C(=O)[O-])OC(OC9C(CO)OC(OP(=O)([O-])OP(=O)([O-])OCC=C(C)CCC=C(C)CCC=C(C)CCC=C(C)CCC=C(C)CCC=C(C)CCC=C(C)CCC=C(C)CCC=C(C)CCC=C(C)CCC=C(C)C)C(NC(C)=O)C9O)C(NC(C)=O)C8O)OC(C)C7NC(C)=O)C(NC(C)=O)C6O)C(NC(C)=O)C5O)OC(C)C4NC(C)=O)C(NC(C)=O)C3O)C(NC(C)=O)C2O)C(O)C1O
- H(+) (MNXM1; mnx:PROTON), H, charge 1, SMILES [H+]
- (enterobacterial common antigen)x4 undecaprenyl-diphosphate (MNXM1137712; biggM:eca4und), C151H234N12O67P2, charge -6, SMILES CC(=O)NC1C(C)OC(OC2C(C(=O)[O-])OC(OC3C(CO)OC(OC4C(O)C(OC5C(C(=O)[O-])OC(OC6C(CO)OC(OC7C(O)C(OC8C(C(=O)[O-])OC(OC9C(CO)OC(OC%10C(O)C(OC%11C(C(=O)[O-])OC(OC%12C(CO)OC(OP(=O)([O-])OP(=O)([O-])OCC=C(C)CCC=C(C)CCC=C(C)CCC=C(C)CCC=C(C)CCC=C(C)CCC=C(C)CCC=C(C)CCC=C(C)CCC=C(C)CCC=C(C)C)C(NC(C)=O)C%12O)C(NC(C)=O)C%11O)OC(C)C%10NC(C)=O)C(NC(C)=O)C9O)C(NC(C)=O)C8O)OC(C)C7NC(C)=O)C(NC(C)=O)C6O)C(NC(C)=O)C5O)OC(C)C4NC(C)=O)C(NC(C)=O)C3O)C(NC(C)=O)C2O)C(O)C1O
- undecaprenyl diphosphate (MNXM1364680; chebi:53042), C55H92O7P2, charge 0, SMILES CC(C)=CCCC(C)=CCCC(C)=CCCC(C)=CCCC(C)=CCCC(C)=CCCC(C)=CCCC(C)=CCCC(C)=CCCC(C)=CCCC(C)=CCOP(=O)(O)OP(=O)(O)O

The same reaction in each source database:
- BiGG: (enterobacterial common antigen)x4 undecaprenyl-diphosphate + H+ + Undecaprenyl diphosphate = (enterobacterial common antigen)x3 undecaprenyl-diphosphate + Undecaprenyl-diphospho N-acetylglucosamine-N-acetylmannosaminuronate-N-acetamido-4,6-dideoxy-D-galactose

Names: Enterobacterial common antigen polymerase (periplasm)

Source identifiers: BiGG ECAP3pp
MetaNetX MNXR142827
